Caption: Model of the role of mTOR in postnatal islet morphogenesis, maturation and function. (Top) Stages of embryonic and postnatal development of the endocrine pancreas. mTOR signaling is essential in the first two weeks of postnatal life, the time during which endocrine cells undergo morphogenesis into islets and mature into fully functional β cells. (Bottom) During postnatal islet development, mTOR signaling is required for islet morphogenesis and β-cell maturation. Our data indicate that morphogenesis is regulated by both mTORC1 (Raptor) and mTORC2 (Rictor), as a robust phenotype is only seen with deletion of both complexes. In addition, both complexes influence islet mass. However, mTORC1 is the main complex influencing postnatal islet development. mTORC1 signaling is required specifically for the maturation and function of endocrine cells within the pancreas and regulates these processes, in part, via Pax6. These signals potentiate cellular maturation and functional responses within the cell.
Paper: Distinct roles for the mTOR pathway in postnatal morphogenesis, maturation and function of pancreatic islets. Katie L. Sinagoga, et al. Development. 2017 Jul 1;144(13):2402-2414. PMC5536865, F7
Pathway figure: The role of mTOR in postnatal islet morphogenesis, maturation and function
